# CCNB1
Organism: Homo sapiens

Complexes listed under this subunit:
CCNB1 x2 [PDB; PDB:2b9r]
CCNB1-CCNF complex: CCNB1, CCNF [CORUM; PMID 10716937]
RalBP1-CCNB1-AP2A-NUMB-EPN1 complex: AP2A1, CCNB1, NUMB, RALBP1, EPN1 [CORUM; PMID 12775724]
RalBP1-CCNB1-AP2A-NUMB-EPN1 complex: AP2A2, AP2A1, CCNB1, NUMB, RALBP1, EPN1 [Compleat; PMID 12775724]
UBE2C, CCNB1, CDC27 x2, ANAPC15, CDC16 x2, CDC26 x2, ANAPC16, ANAPC13, ANAPC1, ANAPC11, CDC23 x2, ANAPC7 x2, ANAPC5, ANAPC4, ANAPC2, FZR1, ANAPC10 [PDB; PDB:8tar]
UBE2C, CCNB1, CDC27 x2, ANAPC15, CDC16 x2, UBE2S, CDC26 x2, ANAPC16, ANAPC13, ANAPC1, ANAPC11, CDC23 x2, ANAPC7 x2, ANAPC5, ANAPC4, ANAPC2, FZR1, ANAPC10 [PDB; PDB:8tau]